Kinetic measurements of one enzymatic reaction
Trichoderma reesei: With NAD(+) or NADP(+) as acceptor (EC 1.1.1), lxr4 (G0RNA2). Source: L-xylo-3-hexulose reductase is the missing link in the oxidoreductive pathway for D-galactose catabolism in filamentous fungi (PMID 22654107).
  - forward direction; rate law Michaelis-Menten; recombinant; pH 7.5, 22 °C; Km(L-Xylo-3-hexulose) 0.002 ± 0.0005 M, concentration(L-Xylo-3-hexulose) 0 to 0.025 M, Vmax 9.167e-05 ± 1.667e-05 katal g^-1, concentration(NADPH) 0.0005 M

Reaction: H+ + NADPH + L-Xylo-3-hexulose <-> NADP+ + D-Sorbitol (SABIO-RK)